Organism: Pseudomonas aeruginosa PAO1
Location: Cytoplasmic
General function: generation of precursor metabolites and energy, ferredoxin metabolic process
Specific function: electron carrier activity, 2 iron, 2 sulfur cluster binding, iron-sulfur cluster binding

Protein: ferredoxin [2Fe-2S] (fdx2, PA3809)